MNXR162154: Phospholipase D (18:1(9Z)/14:0) (phosphatidylcholine)

Reaction: 1-9-octadecenoyl-2-tetradecanoyl-sn-glycerol-3-phosphate + choline = Phosphatidylcholine(18:1(9Z)/14:0) + H2O
Not balanced or not checked.
Compounds:
- 1-9-octadecenoyl-2-tetradecanoyl-sn-glycerol-3-phosphate (MNXM1093553; biggM:pa1819Z140)
- choline (MNXM90; chebi:15354), C5H14NO, charge 1, SMILES C[N+](C)(C)CCO
- Phosphatidylcholine(18:1(9Z)/14:0) (MNXM1093762; biggM:pc1819Z140)
- H2O (WATER; mnx:WATER), H2O, charge 0, SMILES [H]O[H]

The same reaction in each source database:
- BiGG PLDPC_OLE_MYRS_c (Phospholipase D (18:1(9Z)/14:0) (phosphatidylcholine)): Choline C5H14NO + H+ + 1-9-octadecenoyl-2-tetradecanoyl-sn-glycerol-3-phosphate = H2O H2O + Phosphatidylcholine(18:1(9Z)/14:0)
